Organism: Homo sapiens

Regulation collected from pathway and interaction resources:
Small molecules without a cited paper, each acts on [this gene product]: 132971, 5755 [CancerDrugsDB]
Binding partners, no direction known: APP [HINT, InnateDB; PMID 21244100, 21832049]; HAP1 [HPRD, SPIKE; PMID 16169070, 16713569]; MAGEA4 [HINT, HuRI; PMID 33961781]; TSPYL2 [HINT, HuRI; PMID 33961781]

Intercellular roles and location: intracellular

Target: TSPYL1
Identifier: Q9H0U9
Protein name: Testis-specific Y-encoded-like protein 1